Effects of C10 on gene expression
The pleiotropic effects of decanoic acid treatment on mitochondrial function in fibroblasts from patients with complex I deficient Leigh syndrome. Marta Kanabus, et al. J Inherit Metab Dis. 2016;39(3):415-426. PMC4851692, F4

Effects of C10 on gene expression. A 6 day treatment with C10 reduced the expression of genes involved in glucose metabolism, such as PCK2, which encodes phosphoenolpyruvate carboxykinase, an enzyme important in the gluconeogenesis pathway. The complex I supernumerary subunit NDUFC1 (of unknown function), was also reduced. Glucose is metabolised to acetyl-CoA, which enters into the tricarboxylic cycle. Electrons derived from the Krebs cycle enter oxidative phosphorylation through complex I, as opposed to those derived through β-oxidation, which bypass complex I and enter oxidative phosphorylation through complex III. Additionally, PDK3 and PDK4 were upregulated. These genes encode the enzyme pyruvate dehydrogenase kinase, which inhibits the enzyme pyruvate dehydrogenase. Genes involved in fatty acid metabolism upregulated after 6 day C10 treatment include CPT1A (which encodes a protein responsible for fatty acid transport into mitochondria) and ACADVL, which encodes the enzyme VLCAD required for the metabolism of fatty acids with a chain length of 14–20 carbons. ATP50 (which encodes a subunit of ATP synthase) also showed increased expression in response to treatment with C10

Automatic matches of the figure's words to Homo sapiens gene names (unchecked): PDK4, PDK3, ACADVL, PCK2, NDUFC1
Automatic matches of the figure's words to Mus musculus gene names (unchecked): cac, Cpt2, Pdk4, Pdk3, Acadvl, Pck2, Ndufc1
